Organism: Homo sapiens
Source: CollecTRI
Content: signed transcription factor to target gene interactions collected from curated and text-mined resources

Repressed targets (4):
- WNT7A (Wnt family member 7A): GEREDB; PMID 12455631, 9199358
- CTNNB1 (catenin beta 1): GEREDB; PMID 10769207
- UTRN (utrophin): DoRothEA-A, ExTRI, HTRI, TRRUST; PMID 21672318
- FGF8 (fibroblast growth factor 8): ExTRI, SIGNOR; PMID 10026229, 9927596

Targets with no sign in the literature, counted as activated by default (7):
- DST (dystonin): GEREDB; PMID 10504454
- TTN (titin): GEREDB; PMID 10069333
- GLI3 (GLI family zinc finger 3): ExTRI, NTNU curated; PMID 20042388
- CCK (cholecystokinin): ExTRI; PMID 23863478
- TUBB3 (tubulin beta 3 class III): ExTRI; PMID 17038671
- WNT1 (Wnt family member 1): ExTRI; PMID 18522499
- SLC18A2 (solute carrier family 18 member A2): ExTRI; PMID 22069189

Transcription factor: EN1 (engrailed homeobox 1)
